Reaction: 7,7',9,9'-tetra-cis-lycopene (MNXM1094326) + 2 ubiquinol-8 (MNXM191) = 2 ubiquinone-8 (MNXM1368798) + 9,9'-di-cis-zeta-carotene (MNXM2796)
Mass and charge balanced.
Compounds:
- 7,7',9,9'-tetra-cis-lycopene (MNXM1094326; chebi:62466), C40H56, charge 0, SMILES CC(C)=CCC/C(C)=C/C=C\C(C)=C/C=C/C(C)=C/C=C/C=C(C)/C=C/C=C(C)\C=C/C=C(\C)CCC=C(C)C
- ubiquinol-8 (MNXM191; chebi:61682), C49H76O4, charge 0, SMILES COC1=C(O)C(C)=C(C/C=C(\C)CC/C=C(\C)CC/C=C(\C)CC/C=C(\C)CC/C=C(\C)CC/C=C(\C)CC/C=C(\C)CCC=C(C)C)C(O)=C1OC
- ubiquinone-8 (MNXM1368798; chebi:61683), C49H74O4, charge 0, SMILES COC1=C(OC)C(=O)C(C/C=C(\C)CC/C=C(\C)CC/C=C(\C)CC/C=C(\C)CC/C=C(\C)CC/C=C(\C)CC/C=C(\C)CCC=C(C)C)=C(C)C1=O
- 9,9'-di-cis-zeta-carotene (MNXM2796; chebi:48716), C40H60, charge 0, SMILES CC(C)=CCC/C(C)=C/CC/C(C)=C\C=C\C(C)=C\C=C\C=C(C)\C=C\C=C(\C)CC/C=C(\C)CCC=C(C)C

The same reaction in each source database:
- ModelSEED: 9,9'-Di-cis-zeta-carotene + 2 Ubiquinone-8 = 7,9,7',9'-Tetra-cis-lycopene + 2 Ubiquinol-8

Names: zeta-carotene desaturase; 9,9'-dicis-zeta-carotene desaturase; 9,9'-dicis-zeta-corotene:quinone oxidoreductase; RXN-12242.c.metaexp.CPD-9956_UBIQUINONE-8; ZDS; 9,9'-di-cis-zeta-carotene desaturase
EC numbers: 1.3.5.6 (9,9'-di-cis-zeta-carotene desaturase)
Source identifiers: ModelSEED rxn37130
MetaNetX MNXR182203
